LexA regulon
Eubacterium eligens ATCC 27750, RegPrecise 3

Biological process: SOS response
Effector: DNA damage
Regulator family: LexA
Regulator locus tag: EUBELI_01008
Regulog: LexA - Clostridia-3
Regulator type: Transcription factor
Regulation mode: repressor
Size: 5 genes in 3 operons
Method: comparative genomics reconstruction; positions are relative to the first gene's start codon

Regulated operons:
Operon lexA
  Site: TCAAACAAGTGTTCTG at -147 (score 4.5)
  lexA (EUBELI_01008): SOS-response repressor and protease LexA (EC 3.4.21.88)
Operon COG4277-BACPEC_02112
  Sites: TCGAACAAATGTTTTA at -8 (score 5.1); ATGAACACATGTTCGA at 10 (score 4.7)
  COG4277 (EUBELI_20063): Predicted DNA-binding protein with the Helix-hairpin-helix motif
  BACPEC_02112 (EUBELI_20062): Uracil-DNA glycosylase, family 1
Operon recA-recX
  Site: ACGAACACATGTTCAA at -32 (score 4.7)
  recA (EUBELI_01121): Recombination protein A
  recX (EUBELI_01120): regulatory protein RecX
